Pathway figure: miRNA Signature of Mouse Helper T Cell Hyper-Proliferation
Paper: miRNA Signature of Mouse Helper T Cell Hyper-Proliferation. Connie L. Sommers, et al. PLoS One. 2013;8(6):e66709. PMC3692518, F4
Text mining of the figure suggests these Homo sapiens genes: GRB2, LCK, HRAS, CSK, SPRY1, SPRY2, PAK1, ELK1, PHLPP2, LAT

Caption: In T cells, activation of the multi-subunit TCR (T cell antigen receptor) results in activation of the protein tyrosine kinase ZAP-70. ZAP-70 phosphorylates LAT (Linker for activation of T cells), which acts as a nucleating center for complexes of LAT/Gads/SLP-76/PLC-γ1 and LAT/Grb2/Sos. Enzymatic action from these complexes leads to activation of Ras and downstream activation of Raf, Mek and Erk. Erk activation then leads to T cell proliferation and, in some pathological cases, lymphoproliferative disease. miRNAs that are expressed in this study of CD4+ T cells (see 86 miRNAs listed in ) that have known targets in the TCR/ZAP-70/LAT/Ras/Erk pathway are shown in red juxtaposed to their targets. Descriptions of individual targets and references can be found in . If a given miRNA has been shown to target a particular isoform of a protein, the isoform is indicated in parentheses.
